Chitin synthase 3 (CHS3, YBR023C, UniProt P29465); also called Chitin-UDP acetyl-glucosaminyl transferase 3, Class-IV chitin synthase 3

Organism: Saccharomyces cerevisiae S288C
EC: 2.4.1.16
Location: Membrane; Multi-pass membrane protein
General function: Involved in transferase activity, transferring hexosyl groups
Specific function: Appears to be responsible for the synthesis of the majority of the chitin found in the cell wall periphery. It is involved in the synthesis of the chitin ring that forms in the cell wall just before bud emergence. This ring remains at the base of the bud as the bud grows and ultimately forms part of the bud scar marking the division site on the mother cell

Pathways:
Amino sugar and nucleotide sugar metabolism (PW002413); Amino sugar and nucleotide sugar metabolism (ec00520)

Reactions:
Uridine diphosphate-N-acetylglucosamine + Chitin => Uridine 5'-diphosphate + Chitin
Uridine diphosphate-N-acetylglucosamine => chitin + Uridine 5'-diphosphate + hydron

Metabolites:
Uridine diphosphate-N-acetylglucosamine; Uridine 5'-diphosphate; hydron; Chitin

Gene Ontology:
Function: catalytic activity; transferase activity; transferase activity, transferring glycosyl groups; transferase activity, transferring hexosyl groups

References:
PMID 1532231, PMID 8091864, PMID 7813418, PMID 2050737, PMID 14562106, PMID 12872131, PMID 16847258, PMID 17330950, PMID 17563356, PMID 18407956